Regulator: PAN2
Type: protein
Organism: Homo sapiens
Identifier: Q504Q3
Protein name: PAN2-PAN3 deadenylation complex catalytic subunit PAN2

Targets:
1. PAN2 is a component of PAN2-PAN3 deadenylation complex (complex). PMID 34280615
2. PAN2 up-regulates the activity of RBBP8 by deubiquitination. PMID 33097710